Reaction: AH2 (MNXM1102421) + (2E)-butenoyl-CoA (MNXM1363936) + CO2 (MNXM13) = glutaryl-CoA (MNXM1104451) + A (MNXM35)
Not balanced or not checked.

The same reaction in each source database:
- ModelSEED: Glutaryl-CoA + A = CO2 + Crotonyl-CoA + AH2

Names: Glutaryl-CoA:(acceptor) 2,3-oxidoreductase (decarboxylating); R02488
EC numbers: 1.3.99.7 (Transferred entry: 1.3.8.6)
Source identifiers: ModelSEED rxn06172
MetaNetX MNXR135170
